Carbohydrate metabolic pathway in ‘outer tissues', endosperm, and embryo of a barley grain and the differential transcript expression of involved genes in 18-6 transgenic grain from 7 to 24 DAP
Overexpression of HvCslF6 in barley grain alters carbohydrate partitioning plus transfer tissue and endosperm development. Wai Li Lim, et al. J Exp Bot. 2020 Jan 1;71(1):138-153. PMC6913740, F7

Schematic diagram of the carbohydrate metabolic pathway in ‘outer tissues', endosperm, and embryo of a barley grain and the differential transcript expression of involved genes in 18-6 transgenic grain from 7 to 24 DAP. Expression of HvCslF6 transcripts includes the transgene and wild-type (WT) gene expression. For each tissue, the transcript expression values are normalized against the WT, calculated as log2, and represented in a heat map. Genes where the maximum transcript value was <2000 arbitrary units were not included in the heat map. Vertical dashed lines separate the three grain tissues. UDP-glucose (UDP-Glc) and ADP-glucose (ADP-Glc) are substrates for the biosynthesis of (1,3;1,4)-β-glucan and starch, respectively. INV* indicates the HORVU6Hr1G011260 gene. INV** indicates the HORVU2Hr1G109120 gene, which are both involved in the hydrolysis of glycosidic bonds between the carbohydrates, including fructans. Abbreviations: fructose (Fru), fructose-6-phosphate (Fru-6-P), glucose (Glc), sucrose (Suc), sucrose-6-phosphate (Suc-6-P). Expanded gene names and accession information is included in Supplementary. Magenta indicates increased expression, while green indicates decreased expression.

Text mining of the figure suggests these Homo sapiens genes: DAP, VIM, SPR, 106049960
